A KEGG ortholog group

## Reactions catalysed
- Rutin + H2O <=> Isoquercitrin + beta-L-Rhamnose (R13063)
- Naringin + H2O <=> Naringenin 7-O-beta-D-glucoside + beta-L-Rhamnose (R13064)

## Pathways
- Degradation of flavonoids (map00946)
- Metabolic pathways (map01100)

## Functional classification
- Enzymes > 3. Hydrolases > 3.2  Glycosylases > 3.2.1  Glycosidases, i.e. enzymes that hydrolyse O- and S-glycosyl compounds > 3.2.1.40  this ortholog

This ortholog is alpha-L-rhamnosidase.
KEGG ortholog K05989
Symbol: ramA
EC: 3.2.1.40

## Cross-references
- GO: 0030596
- CAZy: GH78

## References
- Zverlov VV et al. The thermostable alpha-L-rhamnosidase RamA of Clostridium stercorarium: biochemical characterization and primary structure of a bacterial alpha-L-rhamnoside hydrolase, a new type of inverting glycoside hydrolase. Mol Microbiol 35:173-9 (2000) PMID:10632887
- Ichinose H et al. Characterization of an alpha-L-Rhamnosidase from Streptomyces avermitilis. Biosci Biotechnol Biochem 77:213-6 (2013) PMID:23291751
